Thermodynamics of the reactions of prephenate dehydratase (EC 4.3.1.1 & 4.2.1.51), NIST TECRDB

prephenate(aq) = phenylpyruvate(aq) + H2O(l) + carbon dioxide(aq)
  Kishore N.; Holden M.J.; Tewari Y.B.; Goldberg R.N.;  J. Chem. Thermodyn.; 31 211 (1999). Method: chemical analysis and calorimetry. Buffer: phosphate.
  - ΔH -127.0 kJ/mol, T 298.15 K, pH 7.17